Biosynthesis of Rifamycin B
Stereochemical Assignment of Intermediates in the Rifamycin Biosynthetic Pathway by Precursor-directed Biosynthesis. Ingo V. Hartung, et al. J Am Chem Soc. ;127(32):11202-11203. PMC1360739, Figure 1

Biosynthesis of Rifamycin B. RifA is primed with AHBA, derived from amino-DHS by action of AHBA synthase (RifK). The loading module consists of an adenylation domain (A) for AHBA activation and a peptidyl carrier protein (PCP). Subsequently, ten cycles of C2-elongation are carried out by RifA-RifE. Each cycle plus reductive modifications is catalyzed by one module being comprised of a β-keto synthase domain (KS), an acyl transferase domain (AT), an acyl carrier protein (ACP) and optionally a keto reductase domain (KR) or a dehydratase domain (DH, inactive in module 1). Premature chain release after module 3 of RifA gives rise to the shunt product P8/1-OG (or the derived lactone 2). Macrolactamization of the fully assembled polyketide chain is catalyzed by amide synthetase RifF leading to proansamycin X, which undergoes post-PKS modifications finally yielding rifamycin B.
